Type: protein
Organism: Homo sapiens

Targets:
[this protein] down-regulates the activity of CDC42 as a GTPase-activating protein. PMID 32203420
[this protein] down-regulates the activity of RAC1 as a GTPase-activating protein. PMID 32203420
[this protein] down-regulates the activity of RHOA as a GTPase-activating protein. PMID 32203420

Regulator: MYO9B
Identifier: Q13459
Protein name: Unconventional myosin-IXb